MNXR153191: Chlorophyll a synthase (geranylgeranyl)

Reaction: diphosphate + Geranylgeranyl-Chlorophyllide a = (2E,6E,10E)-geranylgeranyl diphosphate + Chlorophyllide a
Not balanced or not checked.
EC numbers: 2.5.1; 2.5.1.62 (chlorophyll synthase)

The same reaction in each source database:
- BiGG CHLASG (Chlorophyll a synthase (geranylgeranyl)): H+ + Geranylgeranyl-Chlorophyllide a + Diphosphate = Chlorophyllide a + Geranylgeranyl diphosphate C20H33O7P2
